MNXR125514: Enoyl-CoA-hydratase-1

Reaction: 3-Hydroxy-2-methyl-butyryl-CoA = (2E)-2-methylbut-2-enoyl-CoA + H2O
Not balanced or not checked.
Compounds:
- 3-Hydroxy-2-methyl-butyryl-CoA (MNXM10007; seedM:cpd16897)
- (2E)-2-methylbut-2-enoyl-CoA (MNXM1364002; chebi:57337), C26H38N7O17P3S, charge -4, SMILES C/C=C(\C)C(=O)SCCNC(=O)CCNC(=O)[C@H](O)C(C)(C)COP(=O)([O-])OP(=O)([O-])OC[C@H]1O[C@@H](N2C=NC3=C2N=CN=C3N)[C@H](O)[C@@H]1OP(=O)([O-])[O-]
- H2O (WATER; mnx:WATER), H2O, charge 0, SMILES [H]O[H]

The same reaction in each source database:
- ModelSEED rxn13450 (Enoyl-CoA-hydratase-1; ECOAH1): H2O + H+ + Tiglyl-CoA = 3-Hydroxy-2-methyl-butyryl-CoA
